# elongation factor 1-delta
KEGG ortholog K15410
Symbol: EEF1D

## Diseases
  Neurodevelopmental disorder with movement abnormalities or hypotonia (H02397)

## Functional classification
  KEGG Orthology (KO) > Brite Hierarchies > Protein families: genetic information processing > Translation factors
  Translation factors > Eukaryotic type > Elongation factors

## Genes in model organisms
  Homo sapiens (human): EEF1D
  Mus musculus (house mouse): Eef1d
  Drosophila melanogaster (fruit fly): eEF1delta
  Caenorhabditis elegans (nematode): eef-1B.2
  Rattus norvegicus (rat): Eef1d
  Danio rerio (zebrafish): eef1db, eef1da

## Cross-references
  GO: 0003746

## References
  Kaitsuka T et al. Transformation of eEF1Bdelta into heat-shock response transcription factor by alternative splicing. EMBO Rep 12:673-81 (2011) doi:10.1038/embor.2011.82
